EC 4.2.99.10: O-acetylhomoserine (thiol)-lyase (BRENDA)
Class: Lyases > Carbon-oxygen lyases > Other carbon-oxygen lyases
transferred to EC 2.5.1.49
Synonyms: Homocysteine synthase, O-acetylhomoserine (thiol)-lyase, O-acetylhomoserine sulfhydrylase, OAH sulfhydrylase